A human disease entry

Genes
- LAMA1 (laminin subunit alpha 1)

Pathways
- Integrin signaling (hsa04518)

Networks
- Integrin signaling (nt06548)

This disease is Poretti-Boltshauser syndrome.
KEGG disease H02464
Category: Congenital malformation

Poretti-Boltshauser syndrome (PTBHS) is an autosomal recessive disorder characterized by nonprogressive cerebellar ataxia, intellectual disability, and ocular apraxia with cerebellar cysts. It has been reported that mutations in LAMA1 cause this disease.

Classification
- Human diseases in ICD-11 classification > 20 Developmental anomalies > Multiple developmental anomalies or syndromes > LD20  Syndromes with central nervous system anomalies as a major feature
- Pathway-based classification of diseases > Cellular processes > nt06548  Integrin signaling

Cross-references
- ICD-11: LD20.0Y
- OMIM: 615960

References
- Aldinger KA et al. Mutations in LAMA1 cause cerebellar dysplasia and cysts with and without retinal dystrophy. Am J Hum Genet 95:227-34 (2014) doi:10.1016/j.ajhg.2014.07.007
- Poretti A et al. Ataxia, intellectual disability, and ocular apraxia with cerebellar cysts: a new disease? Cerebellum 13:79-88 (2014) doi:10.1007/s12311-013-0521-8
